Organism: Homo sapiens

Steps:

Step 1: ARSC hydrolyzes steroid sulfates
Steryl sulfatase (formerly arylsulfatase C, ARSC) hydrolyses sulfate from steroid sulfates (Noel et al. 1983, Vaccaro et al. 1987, Suzuki et al. 1992). It is located on the ER membrane (Stein et al. 1989) and functions as a homodimer, using calcium as a cofactor. Defects in STS are the cause of ichthyosis X-linked (IXL) (MIM:308100), a keratinisation disorder (Basler et al. 1992, Alperin & Shapiro 1997).
Inputs: H2O + steroid sulfate
Outputs: steroid + SO4(2-)
Compartment: endoplasmic reticulum lumen
Catalyst: active STS dimer [endoplasmic reticulum membrane], steryl-sulfatase activity (EC 3.1.6.2)
Where:
  steroid sulfate = steroid sulfate oxoanion
  SO4(2-) = sulfate
  active STS dimer = complex of 2 OxA-STS, Ca2+
  OxA-STS: with L-3-oxoalanine (Ser) at 75
References, PMID: 1539590, 2953589, 2668275, 9252398, 6417417, 1606923

Genes (sub-pathways included) (36): AKR1B1, AKR1B15, CGA, CYP11A1, CYP11B1, CYP11B2, CYP17A1, CYP19A1, CYP21A2, FDX1, FDX2, FDXR, HSD11B1, HSD11B2, HSD17B1, HSD17B11, HSD17B12, HSD17B14, HSD17B2, HSD17B3, HSD3B1, HSD3B2, LHB, POMC, SERPINA6, SRD5A1, SRD5A2, SRD5A3, STAR, STARD3, STARD3NL, STARD4, STARD6, STS, TSPO, TSPOAP1

Name of the pathway: Metabolism of steroid hormones
Reactome R-HSA-196071; GO: steroid metabolic process (GO:0008202)

Part of: Metabolism of steroids
Child pathways:
- Androgen biosynthesis
- Estrogen biosynthesis
- Pregnenolone biosynthesis
- Glucocorticoid biosynthesis
- Mineralocorticoid biosynthesis

Steroid hormones are synthesized primarily in the adrenal gland and gonads. They regulate energy metabolism and stress responses (glucocorticoids), salt balance (mineralocorticoids), and sexual development and function (androgens and estrogens). All steroids are synthesized from cholesterol. Steroid hormone synthesis is largely regulated at the initial steps of cholesterol mobilization and transport into the mitochondrial matrix for conversion to pregnenolone. In the body, the fate of pregnenolone is tissue-specific: in the zona fasciculata of the adrenal cortex it is converted to cortisol, in the zona glomerulosa to aldosterone, and in the gonads to testosterone and then to estrone and estradiol. These pathways are outlined in the figure below, which also details the sites on the cholesterol molecule that undergo modification in the course of these reactions.
References, PMID: 15583024